# SAM regulon

Organism: Roseiflexus sp. RS-1
Source: RegPrecise 3
Regulator type: RNA regulatory element
Size: 3 genes in 2 operons
Method: comparative genomics reconstruction; positions are relative to the first gene's start codon

Regulated operons:
Operon metY-metX
  Element: TCTTATCCAGAGAGG... at -411 (score 42.5)
  metY (RoseRS_1758): O-acetylhomoserine sulfhydrylase (EC 2.5.1.49) / O-succinylhomoserine sulfhydrylase (EC 2.5.1.48)
  metX (RoseRS_1759): Homoserine O-acetyltransferase (EC 2.3.1.31)
Operon metH
  Element: GCTCATCCAGAGGAG... at -151 (score 62.4)
  metH (RoseRS_0064): 5-methyltetrahydrofolate--homocysteine methyltransferase (EC 2.1.1.13)

Biological process: Methionine biosynthesis
Effector: S-adenosylmethionine
Regulator family: RF00162
Regulog: SAM - Chloroflexia
